Organism: Homo sapiens
Source: OmniPath curated transcription factor targets

Targets, with the resources that list them (13):
- IRF7 (interferon regulatory factor 7): CollecTRI, TRRUST; PMID 12374802
- TP73 (tumor protein p73): CollecTRI, TRRUST; PMID 19188449
- SMAD4 (SMAD family member 4): CollecTRI, TRRUST; PMID 19525977
- NPAS2 (neuronal PAS domain protein 2): CollecTRI, TRRUST; PMID 14645221
- CYP1B1 (cytochrome P450 family 1 subfamily B member 1): CollecTRI, TRRUST; PMID 20631054
- CDK2 (cyclin dependent kinase 2): CollecTRI, TRRUST; PMID 19525977
- LIN28A (lin-28 RNA binding posttranscriptional regulator A): CollecTRI, TRRUST; PMID 24631505
- CLOCK (clock circadian regulator): CollecTRI, TRRUST; PMID 14645221
- RB1 (RB transcriptional corepressor 1): CollecTRI, TRRUST; PMID 19525977
- CDKN1A (cyclin dependent kinase inhibitor 1A): CollecTRI, TRRUST; PMID 19525977
- CDKN1B (cyclin dependent kinase inhibitor 1B): CollecTRI, TRRUST; PMID 19525977
- ZEB1 (zinc finger E-box binding homeobox 1): CollecTRI, TRRUST; PMID 22384255
- YY1 (YY1 transcription factor): CollecTRI, TRRUST; PMID 11486036

Transcription factor: KAT2B (lysine acetyltransferase 2B)
